The Monovalent Cation:Proton Antiporter-1 (CPA1) Family (TC 2.A.36) (part 2 of 2)

Transporter Classification Database family. Class 2: Electrochemical Potential-driven Transporters; subclass 2.A: Porters (uniporters, symporters, antiporters). Superfamily: CPA Superfamily. 65 transport systems.

2.A.36.4.2  Na+:H+ antiporter, Nha2 or Sod2-22. Exports Na+ and Li+ but not K+. Three residues, T141 in TMS 4, A179 in TMS 5 and V375 in TMS 11, determine the cation selectivity (Kinclova-Zimmermannova et al. 2015).
  Example: Nha2 of Zygosaccharomyces rouxii [Yeast]
  Substrates: lithium(1+), sodium(1+), hydron
  Protein: SOD22 (O42701) - Na(+)/H(+) antiporter 2 - Zygosaccharomyces rouxii (Yeast) (Saccharomyces rouxii) - 13 TMS - Membrane / Multi-pass membrane protein
  PMIDs: 9791888
  Pfam: PF00999, PF08619

2.A.36.4.3  Na+:H+ antiporter, Nha1 or Sod2 of 468 aas and 12 or 13 TMSs. It provides salt tolerance by removing sodium and lithium ions in exchange for protons, and TMS 4 plays an important role (Ullah et al. 2013). The Asp266/Asp267 pair are critical for Sod2 function (Fliegel 2005). Residues within TMS 11 also play important roles in transport, suggesting that this TMS forms part of the ion translocation core (Dutta et al. 2017). Conserved transmembrane charged residues and a yeast-specific extracellular loop are also important for function (Dutta et al. 2019).
  Example: Nha1 of Schizosaccharomyces pombe [Yeast]
  Substrates: lithium(1+), sodium(1+), hydron
  Protein: nhe1 (P36606) - Na(+)/H(+) antiporter - Schizosaccharomyces pombe (strain 972 / ATCC 24843) (Fission yeast) - 13 TMS - Membrane / Multi-pass membrane protein
  Structures: 2M7X
  PMIDs: 1314171, 11859360, 9094438, 18257517
  Pfam: PF00999

2.A.36.4.4  The K+, Rb+ and other alkali metal cation efflux porter, Cnh1 (Kinclova-Zimmermannova and Sychrova, 2007). Transports Na+, K+, Li+ and Rb+ in several Candida species. Confers tolerance to high salt concentrations (Krauke and Sychrova 2008).
  Example: Cnh1 of Candida albicans (Q9P937) [Yeast]
  Substrates: lithium(1+), sodium(1+), potassium(1+), rubidium(1+)
  Protein: Q9P937 - CNH1 - Candida albicans (Yeast) - 13 TMS - Membrane / Multi-pass membrane protein
  PMIDs: 10832630
  Pfam: PF00999, PF08619

2.A.36.4.5  Probable Na(+)/H(+) antiporter C3A11.09YeastSPAC3A11.09 of Schizosaccharomyces pombe
  Substrates: sodium(1+), hydron
  Protein: sod22 (O14123) - Probable Na(+)/H(+) antiporter sod22 - Schizosaccharomyces pombe (strain 972 / ATCC 24843) (Fission yeast) - 13 TMS - Membrane / Multi-pass membrane protein
  PMIDs: 11859360, 18257517
  Pfam: PF00999

2.A.36.5.1  Low-affinity Na+ (K+, Li+ or Cs+):H+ antiporter, Nhx1. It is up-regluated in response to high salt stress conditions (Yang et al. 2018). It has the same general architecture as CHX17 of A. thaliana (TC# 2.A.37.4.2) (Sze and Chanroj 2018). Four NHX proteins (1-4) have been identified in Argania spinosa L (Karim et al. 2020). Structural features of Grapevine NHX antiporters have been determined (Ayadi et al. 2019).
  Example: Nhx1 of Arabidopsis thaliana [Plants]
  Substrates: lithium(1+), sodium(1+), potassium(1+), caesium(1+), hydron
  Protein: NHX1 (Q68KI4) - Sodium/hydrogen exchanger 1 - Arabidopsis thaliana (Mouse-ear cress) - 12 TMS - Vacuole membrane / Multi-pass membrane protein
  PMIDs: 9990049, 10767428, 11130714, 10455050, 10998367, 11606781, 11707435, 12047628, 12369629, 14535887, 14530406, 16179357, 16249341, 19376835
  Pfam: PF00999

2.A.36.5.2  Vacuolar Na+/H+ antiporter, NHX1. A class-I type NHX. Confers NaCl tolerance and therefore pumps Na+ from the cytosol to the vacuole (Jha et al., 2011).
  Example: NHX1 of Salicornia brachiata (B1PLB6) [Halophytic plants]
  Substrates: sodium(1+), hydron
  Protein: B1PLB6 - Sodium/hydrogen exchanger - Salicornia brachiata - 12 TMS

2.A.36.5.3  Vacuolar Na+/H+ exchanger, DgNHX1 or NHX1, of 510 aas and 13 putative (but possibly 9 actual) TMSs. Involved in adaptation to salt stress conditions and expressed under these same conditions (Liu et al. 2013).
  Example: NHX1 of Chrysanthemum morifolium (Florist's daisy) (Dendranthema grandiflorum) [Plants]
  Substrates: sodium(1+), hydron
  Protein: V9PPA7 - Sodium/hydrogen exchanger - Chrysanthemum morifolium (Florist's daisy) - 13 TMS

2.A.36.5.4  Vacuorlar Na+/H+ exchanger, Nhx1 of 542 aas and 13 TMSs. Involved in salt tolerance (Mishra et al. 2014).
  Example: Nhx1 of Vigna radiata (Mung bean) [Plants]
  Substrates: sodium(1+), hydron
  Protein: G3MDF0 - Sodium/hydrogen exchanger - Vigna radiata (Mung bean) - 13 TMS

2.A.36.5.5  Na+:H+ antiporter, Nhx1 of 470 aas and 9 TMSs. NHX1 can confer a high level of salinity tolerance when overexpressed in Brassica juncea. Verma et al. 2007 reported its functional characterization. Overexpression conferred a high level of salinity tolerance in rice. Transgenic rice plants overexpressing PgNHX1 developed more extensive root systems and completed their life cycle by setting flowers and seeds in the presence of 150 mM NaCl.
  Example: Nhx1 of Pennisetum americanum (Pearl millet) (Pennisetum glaucum)
  Substrates: sodium(1+), hydron
  Protein: Q3I5L2 - Na/H antiporter - Pennisetum americanum (Pearl millet) - 9 TMS

2.A.36.5.6  Na+/Li+/H+ exchanger of 545 aas and 12 TMSs, NHX3. It is localized to the tonoplast membrane where it increases salt tolerance and reduces Li+ toxicity. TMS 11 is important in Li+ and Na+ transport (Pan et al. 2017).
  Example: NHX3 of Populus euphratica (Euphrates poplar)
  Substrates: lithium(1+), sodium(1+), proton
  Protein: AQN76374.1 - Na+/H+ antiporter - Populus euphratica - 12 TMS

2.A.36.5.7  Na+:H+ antiporter, NHX4 of 538 aas and 12 TMSs. The relationships of the expression of the six maize NHX proteins with salt resistance of maize have been examined (Zörb et al. 2005). Upon high salt (NaCl) stress in Aelurtopus lagopoides, the amount of the probable ortholog (78% identcal) increases (Ahmed et al. 2013). This protein is of the same length and topology with 79% identity as the ortholog in Triticum aestivum which may facilitate differential abiotic stress tolerance (Sharma et al. 2020).
  Example: NHX4 of Zea mays (Maize)
  Protein: Q7XYX2 - Na+/H+ antiporter NHX4 - Zea mays (Maize) - 12 TMS

2.A.36.5.8  Sodium/hydrogen exchanger 4, NHX4, of 529 aas and 8 TMSs. This endosomal protein is critical for salt tolerance in cotton (Ma et al. 2020). It probably acts as a low affinity electroneutral exchanger of protons for cations such as Na+ or K+ across membranes, but may also exchange Li+ and Cs+ with lower affinities.
  Example: NHX4A of Arabidopsis thaliana (Mouse-ear cress)
  Substrates: lithium(1+), sodium(1+), potassium(1+), caesium(1+), hydron
  Protein: NHX4 (Q8S397) - Sodium/hydrogen exchanger 4 - Arabidopsis thaliana (Mouse-ear cress) - 12 TMS - Vacuole membrane / Multi-pass membrane protein

2.A.36.5.9  The sodium/hydrogen exchanger 2, NHX2, of 546 aas and 13 TMSs. It catalyzes the low affinity electroneutral exchange of protons for cations such as Na+ or K+ across membranes, and may also exchange Li+ and Cs+ with a lower affinity. It is involved in vacuolar ion compartmentalization necessary for cell volume regulation and cytoplasmic Na+ detoxification (Yokoi et al. 2002). Its ortholog has also been studied in Phyllostachys edulis (moso bamboo) where its overexpression reduces salt tolerance (Wu et al. 2021).
  Example: NHX2 of Arabidopsis thaliana (Mouse-ear cress)
  Substrates: lithium(1+), sodium(1+), potassium(1+), hydron, caesium ion
  Protein: NHX2 (Q56XP4) - Sodium/hydrogen exchanger 2 - Arabidopsis thaliana (Mouse-ear cress) - 13 TMS - Vacuole membrane / Multi-pass membrane protein

2.A.36.6.1  Putative Na+:H+ antiporter, Nhe2 Archaea The AF0846 gene (Nhe2) of Archaeoglobus fulgidus
  Substrates: sodium(1+)
  Protein: O29412 - AF0846 aka Nhe2 - Archaeoglobus fulgidus - 13 TMS - Membrane / Multi-pass membrane protein
  PMIDs: 9389475
  Pfam: PF00999

2.A.36.6.2  Na+ (Li+):H+ antiporter NhaG (Gouda et al. 2001). Several very similar antiporters have been isolated from uncultured bacteria from a lake in China (Wang et al. 2013).
  Example: NhaG of Bacillus subtilis ATCC9372 [Bacteria]
  Substrates: lithium(1+), sodium(1+), hydron
  Protein: nhaG (Q9LCB5) - Na(+)/H(+) antiporter NhaG - Bacillus atrophaeus - 13 TMS - Cell inner membrane / Multi-pass membrane protein
  Pfam: PF00999

2.A.36.6.3  K+:H+ antiporter, KhaP2 (NhaP2). Participates in volume control under low osmorality conditions (Radchenko et al., 2006; Resch et al., 2010)
  Example: KhaP2 of Vibrio parahaemolyticus (Q87KV8) [Bacteria]
  Substrates: potassium(1+)
  Protein: nhaP2 (Q87KV8) - K(+)/H(+) antiporter NhaP2 - Vibrio parahaemolyticus serotype O3:K6 (strain RIMD 2210633) - 13 TMS - Cell inner membrane / Multi-pass membrane protein
  PMIDs: 12620739
  Pfam: PF03471, PF00999, PF02080

2.A.36.6.4  The K+(NH4+):H+ antiporter, NhaP (confers alkali resistance for alkaline pH homeostasis) (Wei et al., 2007)BacteriaNhaP of Alkalimonas amylolytica (Q0ZAH6)
  Substrates: potassium(1+), hydron, ammonium
  Protein: nhaP (Q0ZAH6) - K(+)/H(+) antiporter NhaP - Alkalimonas amylolytica - 13 TMS - Cell membrane / Multi-pass membrane protein
  PMIDs: 17600061
  Pfam: PF03471, PF00999

2.A.36.6.5  K+:H+ antiporter NhaP2 (catalyzes K+:H+ and Na+:H+ exchange; Resch et al., 2010). (84% identical to 2.A.36.6.3). A cation binding pocket in the middle of the membrane and a pathway leading to it have been identified (Mourin et al. 2018). There are 3 NhaP types in Vibrio cholerae (Vc-NhaP1, 2, and 3). They are critical for maintenance of K+ homeostasis in the cytoplasm, and all 3 are required for cell survival at low pHs, suggesting a role in acid tolerance (Mourin et al. 2019). The solution structure of the N-terminal cytoplasmic domain of ~200 aas has been solved (Orriss et al. 2020). It reveals a compact N-terminal domain which resembles a Regulator of Conductance of K+ channels (RCK) domain connected to a more open C-terminal domain via a flexible 20 amino acid linker. NMR titration experiments showed that the protein binds ATP through its N-terminal domain (Orriss et al. 2020). Modified amiloride analogs with promising binding properties have been developed. Four selected drugs interacted with functionally important amino acid residues located on the cytoplasmic side of TMS VI, the extended chain region of TMSs V and XII, and the loop region between TMSs VIIII and IX (Mourin et al. 2021).
  Example: NhaP2 of Vibrio cholerae (Q9KNM9) [Bacteria]
  Substrates: sodium(1+), potassium(1+), hydron
  Protein: nhaP2 (Q9KNM9) - K(+)/H(+) antiporter NhaP2 - Vibrio cholerae serotype O1 (strain ATCC 39315 / El Tor Inaba N16961) - 13 TMS - Cell inner membrane / Multi-pass membrane protein
  PMIDs: 10952301
  Pfam: PF03471, PF00999, PF02080

2.A.36.6.6  Na+/H+ antiporter 1 (MjNhaP1). NhaP1 is a dimer with 13 TMSs per monomer as revealed by electron crystalography of 2-d crystals (Goswami et al. 2011). This structure is contrasted with that of the distantly related bacterial NhaA; these two structures are quite different in detail, but similar within the 6 TMS repeat unit. Asp234/235 of helix VIII are involved in ligand-binding, and helix X plays a role in the activation of the transporter (Kedrov et al. 2007).
  Example: MJ0057 (NhaP1) of Methanocaldococcus jannaschii [Archaea]
  Substrates: sodium(1+), hydron
  Protein: MJ0057 (Q60362) - Na(+)/H(+) antiporter 1 - Methanocaldococcus jannaschii (strain ATCC 43067 / DSM 2661 / JAL-1 / JCM 10045 / NBRC 100440) (Methanococcus jannaschii) - 13 TMS - Cell membrane / Multi-pass membrane protein
  Structures: 4CZB, 4D0A
  PMIDs: 8688087, 12220668, 12729893
  Pfam: PF00999

2.A.36.6.7  NhaH Na+/Li+/H+ antiporter (Yang et al. 2006).
  Example: NhaH of Halobacillus dabanensis (Q2XWL3) [Firmicutes]
  Substrates: lithium(1+), sodium(1+), hydron
  Protein: nhaH (Q2XWL3) - Na(+)/H(+) antiporter NhaH - Halobacillus dabanensis - 13 TMS

2.A.36.6.8  Na+/H+ antiporter of 424 aas, NhaP, that extrudes sodium in exchange for external protons. Has weak (if any) Li+/H+ antiport activity (Kuroda et al. 2004).
  Example: NhaP of Pseudomonas aeruginosa
  Substrates: sodium(1+), hydron
  Protein: nhaP (G3XD29) - Na(+)/H(+) antiporter NhaP - Pseudomonas aeruginosa (strain ATCC 15692 / DSM 22644 / CIP 104116 / JCM 14847 / LMG 12228 / 1C / PRS 101 / PAO1) - 12 TMS - Cell inner membrane / Multi-pass membrane protein

2.A.36.6.9  Na+/H+ antiporter, NhaP, of 443 aas. Several 3-d structures are known (Wöhlert et al. 2014). The ion is coordinated by three acidic side chains, a water molecule, a serine and a main-chain carbonyl in an unwound stretch of TMS 5 at the deepest point of a negatively charged cytoplasmic funnel. A second narrow polar channel may facilitate proton uptake from the cytoplasm. Transport activity is cooperative at pH 6 but not at pH 5, due to pH-dependent allosteric coupling of protomers through two histidines at the dimer interface (Wöhlert et al. 2014).
  Example: NhaP of Pyrococcus abyssi
  Substrates: sodium(1+), hydron
  Protein: Q9UZ55 - Na+/H+ antiporter, putative - Pyrococcus abyssi (strain GE5 / Orsay) - 13 TMS
  Structures: 4CZ8, 4CZ9, 4CZA

2.A.36.6.10  Na+/H+ antiporter of 403 aas and 11 predicted TMSs, NhaH. Exchanges Na+ or Li+ but not K+ for H+ (Zou et al. 2008). Confers Na+ and Li+ tolerance.
  Example: NhaH of Halobacillus aidingensis
  Substrates: lithium(1+), sodium(1+), hydron
  Protein: nhaH (B0LJC9) - Na(+)/H(+) antiporter NhaH - Halobacillus aidingensis - 13 TMS - Cell membrane / Multi-pass membrane protein

2.A.36.6.11  Na+/H+ antiporter, NhaP2 (YcgO; CvrA) of 578 aas and 13 TMSs. Involved in growth at low osmolarity, intracellular K+ maintenance, and volume regulation (Verkhovskaya et al. 2001). Hyposaline xonsiriona induces oxidative stress and disrupts gut microbiome stability in C. notata, thereby triggering complex physiological and molecular responses (Kim et al. 2025).
  Example: NhaP2 of E. coli
  Substrates: sodium(1+)
  Protein: cvrA (P76007) - K(+)/H(+) antiporter NhaP2 - Escherichia coli (strain K12) - 13 TMS - Cell inner membrane / Multi-pass membrane protein

2.A.36.7.1  ApNhaP: a Na+:H+ antiporter at pH 5-9; a Ca2+:H+ antiporter at alkaline pH (not an Li:H+ antiporter) (Waditee et al. 2001). When the gene for ApNhaP is expressed in the fresh water cyanobacterium, Synechococcus sp. PCC 7942, it became salt tolerant and could live in salt water (Waditee et al. 2002; ).
  Example: ApNhaP of Aphanothece halophytica [Cyanobacteria]
  Substrates: calcium(2+), sodium(1+), hydron
  Protein: apnhaP (Q93HU4) - Na(+)/H(+) antiporter ApNhaP - Aphanothece halophytica - 13 TMS - Golgi apparatus / Multi-pass membrane protein
  PMIDs: 11479290
  Pfam: PF00999

2.A.36.7.2  Low affinity (Km=8 mM) Na+(Li+):H+ antiporter, NhaS1BacteriaNhaS1 of Synechocystis sp. PCC6803
  Substrates: lithium(1+), sodium(1+), hydron
  Protein: nhaS1 (P73863) - Low-affinity Na(+)/H(+) antiporter NhaS1 - Synechocystis sp. (strain ATCC 27184 / PCC 6803 / Kazusa) - 11 TMS - Golgi apparatus / Multi-pass membrane protein
  PMIDs: 8905231
  Pfam: PF00999

2.A.36.7.3  Li+/H+ antiporter, AtNHX8 (An et al., 2007). An orthologue in Puccinellia tenuiflora (alkali grass) is up regulated under salt stress and confers tolerance to high NaCl stress (Wang et al. 2011). SlNHX6 and SlNHX8 from tomato, are significantly upregulated by salt shock in open flower tissues (Cavusoglu et al. 2023).
  Example: NHX8 of Arabidopsis thaliana (Q3YL57) [Plants]
  Substrates: lithium(1+), hydron
  Protein: NHX8 (Q3YL57) - Sodium/hydrogen exchanger 8 - Arabidopsis thaliana (Mouse-ear cress) - 11 TMS - Cell membrane / Multi-pass membrane protein
  PMIDs: 11130712
  Pfam: PF00999

2.A.36.7.4  Sodium/hydrogen exchanger 11 (Na(+)/H(+) exchanger 11) (NHE-11) (Solute carrier family 9 member 11) (Solute carrier family 9 member C2)AnimalsSLC9C2 of Homo sapiens
  Substrates: sodium(1+), hydron
  Protein: SLC9C2 (Q5TAH2) - Sodium/hydrogen exchanger 11 - Homo sapiens (Human) - 16 TMS - Membrane / Multi-pass membrane protein
  PMIDs: 16710414, 15489334
  Pfam: PF00027, PF00520, PF00999

2.A.36.7.5  Sodium/hydrogen exchanger 10 (Na+/H+ exchanger 10) (NHE-10) (Solute carrier family 9 member 10) (Solute carrier family 9 member C1) (Sperm-specific Na+/H+ exchanger) (sNHE). It is predicted to have 17 TMSs in a 13 + 4 TMS arrangement. The last 4 TMSs are homologous to the 4 TMS voltage sensor of the Ca2+ channel, 1.A.1.11.7. sNHE is a target for inhibition, for use in male contraception, causing inhibition of sperm motility (Mariani et al. 2023). Ion currents through the voltage sensor domains (VSDs) of distinct families of proteins have been studied (Arcos-Hernández and Nishigaki 2023). The VSD confers voltage sensitivity to different types of transmembrane proteins such as (1) voltage-gated ion channels, (2) the voltage-sensing phosphatase (Ci-VSP), and (3) this sperm-specific Na+/H+ exchanger (sNHE). VSDs contain four TMSs (S1-S4) and several positively charged amino acids in S4, which are essential for the voltage sensitivity of the protein. Generally, in response to changes in the Vm, the positive residues of S4 displace along the plasma membrane without generating ionic currents through this domain. However, some native (e.g., Hv1 channels) and mutants of VSDs produce ionic currents. These gating pore currents are usually observed in VSDs that lack one or more of the conserved positively charged amino acids in S4. The gating pore currents can also be induced by the isolation of a VSD from the rest of the protein domains. Arcos-Hernández and Nishigaki 2023 summarized gating pore currents from all families of proteins with VSDs with classification into three cases: (1) pathological, (2) physiological, and (3) artificial currents. SLC9C1, underlies hyperpolarization and cyclic nucleotide stimulated proton fluxes across sperm membranes and regulates their hyperactivated motility. It is the first known instance of an ion transporter that uses a canonical voltage-sensing domain (VSD) and an evolutionarily conserved cyclic nucleotide binding domain (CNBD) to influence the dynamics of its ion-exchange domain (ED) (Chowdhury and Pal 2023). Binding of cAMP causes large conformational changes in the cytoplasmic domains and disrupts key ARD-linked interfaces. These structural changes rescue the transmembrane domains from an auto-inhibited state and facilitate their functional dynamics (Chowdhury and Pal 2023).
  Example: SLC9C1 of Homo sapiens [Animals]
  Substrates: sodium(1+), hydron
  Protein: SLC9C1 (Q4G0N8) - Solute carrier family 9 member C1 - Homo sapiens (Human) - 17 TMS - Cell projection / Multi-pass membrane protein
  PMIDs: 14702039, 15489334, 12783626
  Pfam: PF00027, PF00999

2.A.36.7.6  Dimeric Salt-Overly-Sensitive 1 (SOS1) sodium:proton exchanger 7 (NHX7) (Núñez-Ramírez et al. 2012). The salt stress-induced SOS pathway in A. thaliana involves the perception of a calcium signal by the SOS3 and SOS3-like CALCIUM-BINDING PROTEIN8 (SCaBP8; TC# 5.B.1.1.8) calcium sensors, which then interact with and activate the SOS2 protein kinase (9.B.106.3.4), forming a complex at the plasma membrane that activates the SOS1 Na⁺/H⁺ exchanger (Lin et al. 2014). The involvement of SOS1 in Na+ efflux in plant roots has been reviewed (Britto and Kronzucker 2015). SOS1 appears to encode a salinity-inducible plasma membrane Na+ /H+ antiporter (Song et al. 2012). ZmSWEET1b is responsible for assimilation and salt stress response in maize. It is generally important for maize plant development and responses to salt stress (Wu et al. 2023). SOS1) is an electroneutral Na+/H+ antiporter at the plasma membrane of higher plants and plays a central role in resisting salt stress. SOS1 is kept in a resting state with basal activity and activated upon phosphorylation. Wang et al. 2023 reported structures of SOS1 which forms a homodimer, with each monomer composed of transmembrane and intracellular domains. SOS1 is locked in an occluded state by shifting of the lateral-gate TM5b toward the dimerization domain, thus shielding the Na+/H+ binding site. Ddimerization of the intracellular domain stabilizes the transporter in this conformation. Moreover, two discrete fragments and a residue W1013 are important to prevent the transition of SOS1 to an alternative conformational state. A study enhances an understanding of the alternate access model of eukaryotic Na+/H+ exchangers (Wang et al. 2023). The structure and activation mechanism of the rice SOS1 Na+/H+ antiporter has been described (Zhang et al. 2023).
  Example: SOS1 of Arabidopsis thaliana [Plants]
  Substrates: sodium(1+)
  Protein: NHX7 (Q9LKW9) - Sodium/hydrogen exchanger 7 - Arabidopsis thaliana (Mouse-ear cress) - 11 TMS - Cell membrane / Multi-pass membrane protein

2.A.36.7.7  Testis-specific sodium:proton exchanger, mtsNHE (Slc9c1) of 1175 aas and 12 - 16 TMSs. It is present in sperm flagellae and seems to be required for optimal sperm motility, fertilization and the acrosome reaction (Liu et al. 2010). 69% identical to the human NHE, TC# 2.A.36.7.5. It may have a 12 TMS topology, but has a long C-terminal hydrophilic domain with a segment showing 2 - 4 TMSs.
  Example: mtsNHE of Mus musculus [Animals]
  Substrates: sodium(1+), hydron
  Protein: Slc9c1 (Q6UJY2) - Solute carrier family 9 member C1 - Mus musculus (Mouse) - 13 TMS - Cell projection / Multi-pass membrane protein

2.A.36.7.8  Putative Na+/H+ antiporter of 1142 aas
  Example: Nha of Eimeria tenella (Coccidian parasite) [Alveolata]
  Substrates: sodium(1+), hydron
  Protein: U6KHT5 - Length: - Eimeria tenella

2.A.36.7.9  Sodium/proton antiporter, Nhe1 of 1690 aas
  Example: Nhe1 of Plasmodium falciparum [Alveolata]
  Substrates: sodium(1+), hydron
  Protein: D9IWI0 - Sodium/hydrogen exchanger - Plasmodium falciparum - 13 TMS

2.A.36.7.10  Na+/H+ antiporter of 1145 aas and 12 TMSs, SOS1. Suppresses salt (200 mM NaCl) sensitivity, promoting tolerance (Wu et al. 2007). It is 65% identical to the A. thaliana homologue (TC# 2.A.36.7.6). In Solanum tuberosum, there are 37 salt overly sensitive 1 (SOS1) genes (Liang et al. 2023). Most of the gene products are located in the plasma membrane. Promoter analysis revealed that the majority of these StSOS1 genes contain abundant cis-elements involved in various abiotic stress responses. Tissue specific expression showed that 21 of the 37 StSOS1s are widely expressed in various tissues or organs of the potato. Molecular interaction network analysis suggests that 25 StSOS1s may interact with other proteins involved in potassium ion transmembrane transport and response to salt stress. RT-qPCR results revealed that the expression of StSOS1s are significant modulated by various abiotic stresses, in particular salt and abscisic acid stress (Liang et al. 2023).
  Example: SOS1 of Populus euphratica (Euphrates poplar)
  Substrates: sodium(1+), hydron
  Protein: Q19N58 - Na+/H+ antiporter - Populus euphratica (Euphrates poplar) - 13 TMS